DJP1 and the ER-SURF pathway, ER to mitochondria
Organism: Saccharomyces cerevisiae S288C
Type: Gene Ontology causal activity model

Steps, upstream to downstream:
1. activity of DJP1 [mutant phenotype: PMID 30213914]
   is causally upstream of or within step 2 (mitochondrial protein import pathway) [mutant phenotype: PMID 30213914]
2. mitochondrial protein import pathway
   input: OXA1 [PMID 30213914]
   occurs in: extrinsic component of endoplasmic reticulum membrane [PMID 30213914]
3. activity of EMA19 [mutant phenotype: PMID 30213914]
   is causally upstream of or within step 4 (mitochondrial protein import pathway) [mutant phenotype: PMID 30213914]
4. mitochondrial protein import pathway
   occurs in: endoplasmic reticulum [PMID 30213914]; endoplasmic reticulum membrane [pmid:30213914]
Other statements:
- EMA17 (located in membrane) [match to sequence model: PMID 30213914]
- EMA35 (located in membrane) [match to sequence model: PMID 30213914]

Gene products: DJP1, EMA17, EMA19, EMA35, OXA1